# nucleoside-triphosphatase
KEGG ortholog K06928
Symbol: NTPCR
EC: 3.6.1.15

[Reactions catalysed]
  ATP + H2O <=> ADP + Orthophosphate (R00086)
  Thiamin diphosphate + H2O <=> Thiamin monophosphate + Orthophosphate (R00615)

[Pathways]
  Purine metabolism (map00230)
  Thiamine metabolism (map00730)
  Metabolic pathways (map01100)
  Biosynthesis of secondary metabolites (map01110)
  Nucleotide metabolism (map01232)

[Functional classification]
  Enzymes > 3. Hydrolases > 3.6  Acting on acid anhydrides > 3.6.1  In phosphorus-containing anhydrides > 3.6.1.15  nucleoside-triphosphate phosphatase

[Genes in model organisms]
  Homo sapiens (human): NTPCR
  Mus musculus (house mouse): Ntpcr
  Drosophila melanogaster (fruit fly): CG10581
  Arabidopsis thaliana (thale cress): AT5G66005
  Rattus norvegicus (rat): Ntpcr
  Danio rerio (zebrafish): ntpcr

[Cross-references]
  COG: COG1618
  GO: 0017111

[References]
  Klinger C et al. Thermophile-specific proteins: the gene product of aq_1292 from Aquifex aeolicus is an NTPase. BMC Biochem 4:12 (2003) doi:10.1186/1471-2091-4-12
